# campylobacter adhesion protein
KEGG ortholog K12689
Symbol: capA

[Functional classification]
  KEGG Orthology (KO) > Brite Hierarchies > Protein families: signaling and cellular processes > Transporters
  KEGG Orthology (KO) > Brite Hierarchies > Protein families: signaling and cellular processes > Secretion system
  Transporters > Other transporters > Pores ion channels
  Secretion system > Type V secretion system > Autotransporter-1 (AT-1) family

[Cross-references]
  TC: 1.B.12.10.1

[References]
  Ashgar SS et al. CapA, an autotransporter protein of Campylobacter jejuni, mediates association with human epithelial cells and colonization of the chicken gut. J Bacteriol 189:1856-65 (2007) doi:10.1128/JB.01427-06
